Streptomycin biosynthesis in an organism that the file does not name
Subsystem of Published model mus_musculus, a genome-scale metabolic model of an organism that the file does not name. It holds 2 reactions.
The model file names no subsystems; reactions are grouped by the subsystem or pathway that their identifiers have in BiGG, VMH, KEGG or MetaCyc, so a group may be only a fragment of its pathway.

1. 1D-myo-Inositol 3-phosphate phosphahydrolase
   H2O + 1D-myo-Inositol 3-phosphate → myo-Inositol  (cytosol)

2. dTDPglucose 4,6-hydro-lyase
   dTDP-glucose → H2O + 4,6-Dideoxy-4-oxo-dTDP-D-glucose  (cytosol)